A putative model for the mode of action of 5201F
Single Chain Variable Fragment against Nicastrin Inhibits the γ-Secretase Activity. Ikuo Hayashi, et al. J Biol Chem. 2009 Oct 9;284(41):27838-27847. PMC2788834, F10

A putative model for the mode of action of 5201F. In biosynthetic pathway of the γ-secretase (black arrows), folding and glycosylation states of NCT are monitored by CNX in the ER. After the assembly of the γ-secretase complex together with PS, APH-1, and PEN-2 (white circle), NCT ECD is glycosylated with complex oligosaccharides (black hexagon) in the Golgi. CST treatment yields the stable γ-secretase complex containing NCT with aberrant glycosylation (white hexagon), which reduces the proteolytic activity. 5201F binding to NCT ECD inhibits the functional folding and glucose trimming to form the unstable and inactive γ-secretase complex with NCT*. mNCT and imNCT represent mature and immature NCT, respectively.

Possible Homo sapiens genes, matched automatically to the figure's text: GAL3ST1, SLC35A1, CASZ1, CST12P, CANX, SCFV
